Organism: Homo sapiens

Ligands in cell-cell communication lists:
PGF (Placenta growth factor): listed by Baccin 2019 (via LIANA), CellPhoneDB (via LIANA), CellPhoneDB v5, CellTalkDB, Cellinker (via LIANA), ConnectomeDB2025, EMBRACE (via LIANA), ICELLNET (via LIANA), ICELLNET v2, LIANA consensus, LRdb, NicheNet v1, NicheNet v2, OmniPath ligrecextra, Pavlicev 2017, Qiao 2014, Ramilowski 2015, Raredon 2019, connectomeDB2020, iTALK; Signaling by Placenta growth factor; ligand-receptor; Growth factor; secreted ligand; inferred from the human pair; literature supported; stimulation; growth factor; VEGF; PMID 9712843, 11986311, 16189514
VEGFA (Vascular endothelial growth factor A, long form): listed by Baccin 2019 (via LIANA), CellPhoneDB (via LIANA), CellPhoneDB v5, CellTalkDB, Cellinker (via LIANA), ConnectomeDB2025, EMBRACE (via LIANA), ICELLNET (via LIANA), ICELLNET v2, LIANA consensus, LRdb, NicheNet v1, NicheNet v2, OmniPath ligrecextra, Pavlicev 2017, Qiao 2014, Ramilowski 2015, Raredon 2019, connectomeDB2020, iTALK; Signaling by Vascular endothelial growth factor; ligand-receptor; Growth factor; secreted ligand; literature supported; stimulation; growth factor; VEGF; PMID 11181169, 21653826, 11986311, 15637071, 10409677, 9529250, 17222790, 16763549, 15695515, 25519242, 11333271, 30236477, 20363638, 10498602, 16423422, 9712843, 21939755, 11886873, 17575273, 18325345, 22897854, 22318724, 17145710
VEGFB (Vascular endothelial growth factor B): listed by Baccin 2019 (via LIANA), CellPhoneDB (via LIANA), CellPhoneDB v5, CellTalkDB, Cellinker (via LIANA), ConnectomeDB2025, EMBRACE (via LIANA), ICELLNET (via LIANA), ICELLNET v2, LIANA consensus, LRdb, NicheNet v1, NicheNet v2, OmniPath ligrecextra, Pavlicev 2017, Qiao 2014, Ramilowski 2015, Raredon 2019, connectomeDB2020, iTALK; Signaling by Vascular endothelial growth factor; ligand-receptor; Growth factor; secreted ligand; inferred from the human pair; literature supported; growth factor; VEGF; PMID 11181169, 10409677, 409677
SEMA3A (Semaphorin-3A): listed by Baccin 2019 (via LIANA), CellPhoneDB (via LIANA), CellPhoneDB v5, CellTalkDB, ConnectomeDB2025, EMBRACE (via LIANA), HPMR (via LIANA), ICELLNET (via LIANA), ICELLNET v2, LRdb, NicheNet v1, NicheNet v2, OmniPath ligrecextra, Ramilowski 2015, Raredon 2019, connectomeDB2020, iTALK; Signaling by Semaphorin; ligand-receptor; Semaphorin; secreted ligand; inferred from the human pair; literature supported; stimulation; Semaphorins; PMID 29067024, 10520994, 10934324, 15721238, 9331348, 25335892, 10498602, 15121181, 10196546, 15814794
FGF2 (Fibroblast growth factor 2): listed by Baccin 2019 (via LIANA), CellTalkDB, Cellinker (via LIANA), ConnectomeDB2025, EMBRACE (via LIANA), ICELLNET v2, LIANA consensus, LRdb, NicheNet v1, NicheNet v2, OmniPath ligrecextra, Qiao 2014, Ramilowski 2015, connectomeDB2020, iTALK; Growth factor: FGF family; secreted ligand; inferred from the human pair; literature supported; predicted; stimulation; growth factor; PMID 15695515
FGF7 (Fibroblast growth factor 7): listed by Baccin 2019 (via LIANA), CellTalkDB, Cellinker (via LIANA), ConnectomeDB2025, EMBRACE (via LIANA), ICELLNET v2, LIANA consensus, LRdb, NicheNet v1, NicheNet v2, OmniPath ligrecextra, Qiao 2014, Ramilowski 2015, connectomeDB2020, iTALK; Growth factor: FGF family; secreted ligand; inferred from the human pair; literature supported; predicted; growth factor; PMID 15695515, 16597617
FGF1 (Fibroblast growth factor 1): listed by Baccin 2019 (via LIANA), CellTalkDB, Cellinker (via LIANA), ConnectomeDB2025, EMBRACE (via LIANA), ICELLNET v2, LIANA consensus, LRdb, NicheNet v1, NicheNet v2, OmniPath ligrecextra, Ramilowski 2015, connectomeDB2020, iTALK; Growth factor: FGF family; secreted ligand; inferred from the human pair; literature supported; predicted; growth factor; PMID 15695515
FGF4 (Fibroblast growth factor 4): listed by Baccin 2019 (via LIANA), CellTalkDB, Cellinker (via LIANA), ConnectomeDB2025, ICELLNET v2, LIANA consensus, LRdb, NicheNet v1, NicheNet v2, OmniPath ligrecextra, Qiao 2014, Ramilowski 2015, connectomeDB2020, iTALK; Growth factor: FGF family; secreted ligand; inferred from the human pair; literature supported; predicted; growth factor; PMID 15695515, 16597617
SEMA3F (Semaphorin-3F): listed by Baccin 2019 (via LIANA), CellTalkDB, Cellinker (via LIANA), ConnectomeDB2025, EMBRACE (via LIANA), LIANA consensus, LRdb, NicheNet v1, NicheNet v2, OmniPath ligrecextra, Ramilowski 2015, connectomeDB2020, iTALK; secreted ligand; literature supported; predicted; PMID 9883722, 15802023, 9331348, 26633812, 20387901
SEMA3B (Semaphorin-3B): listed by Baccin 2019 (via LIANA), CellTalkDB, ConnectomeDB2025, EMBRACE (via LIANA), LRdb, NicheNet v1, NicheNet v2, OmniPath ligrecextra, Ramilowski 2015, Raredon 2019, connectomeDB2020, iTALK; secreted ligand; inferred from the human pair; literature supported; stimulation; Semaphorins; PMID 10196546, 25335892, 16189514
SEMA3C (Semaphorin-3C): listed by Baccin 2019 (via LIANA), CellTalkDB, ConnectomeDB2025, EMBRACE (via LIANA), LRdb, NicheNet v1, NicheNet v2, OmniPath ligrecextra, Ramilowski 2015, connectomeDB2020, iTALK; secreted ligand; literature supported; predicted; PMID 9331348, 26053665, 26194913, 9883722
SEMA3D (Semaphorin-3D): listed by Baccin 2019 (via LIANA), CellTalkDB, ConnectomeDB2025, EMBRACE (via LIANA), LRdb, NicheNet v2, OmniPath ligrecextra, Ramilowski 2015, connectomeDB2020, iTALK; secreted ligand; inferred from the human pair; literature supported; PMID 15456815, 27799363, 27439112
SEMA3E (Semaphorin-3E): listed by Baccin 2019 (via LIANA), CellTalkDB, Cellinker (via LIANA), EMBRACE (via LIANA), LIANA consensus, LRdb, NicheNet v2, OmniPath ligrecextra, Ramilowski 2015, iTALK; putative; PMID 20664165, 27439112
CNTN2 (Contactin-2): listed by CellTalkDB, ConnectomeDB2025, EMBRACE (via LIANA), LIANA consensus, LRdb, NicheNet v2, OmniPath ligrecextra, Ramilowski 2015, iTALK; inferred from the human pair; putative; PMID 22836270
C4A (Complement C4-A): listed by ConnectomeDB2025, ICELLNET v2, LIANA consensus, NicheNet v2, connectomeDB2020; Innate immune: Complement; secreted ligand; PMID 31572401
HGF (Hepatocyte growth factor): listed by CellTalkDB, ConnectomeDB2025, ICELLNET v2, LIANA consensus, NicheNet v1; Growth factor: FGF family; predicted; PMID 15695515, 18065694
SEMA4A (Semaphorin-4A): listed by CellTalkDB, ConnectomeDB2025, ICELLNET (via LIANA), ICELLNET v2, NicheNet v2; Semaphorin; inferred from the human pair; PMID 23913274
ALCAM (CD166 antigen): listed by ConnectomeDB2025, LIANA consensus, NicheNet v2, connectomeDB2020; plasma membrane ligand; inferred from the human pair; PMID 31300520
C3 (Complement C3): listed by ConnectomeDB2025, ICELLNET v2, LIANA consensus, connectomeDB2020; Innate immune: Complement; secreted ligand; PMID 31572401
L1CAM (Neural cell adhesion molecule L1): listed by ConnectomeDB2025, HPMR (via LIANA), NicheNet v1, NicheNet v2; predicted; PMID 12456642
EGF (Pro-epidermal growth factor): listed by CellTalkDB, ConnectomeDB2025, LIANA consensus; PMID 24556756
FGFR1 (Fibroblast growth factor receptor 1): listed by ConnectomeDB2025, ICELLNET v2; Growth factor: FGF family; inferred from the human pair; PMID 15695515
VEGFC (Vascular endothelial growth factor C): listed by NicheNet v1, Qiao 2014; predicted
VEGFD (Vascular endothelial growth factor D): listed by NicheNet v1, Qiao 2014; predicted
CXCL17 (C-X-C motif chemokine 17): listed by ConnectomeDB2025; PMID 38502733
FBRS (Probable fibrosin-1): listed by NicheNet v1; predicted
FGFBP1 (Fibroblast growth factor-binding protein 1): listed by ConnectomeDB2025; inferred from the human pair; PMID 15695515
FLT1 (Vascular endothelial growth factor receptor 1): listed by Cellinker (via LIANA)
ICAM2 (Intercellular adhesion molecule 2): listed by NicheNet v1; predicted
MET (Hepatocyte growth factor receptor): listed by Cellinker (via LIANA)
[this receptor] (Neuropilin-1): listed by ConnectomeDB2025; inferred from the human pair; PMID 15695515
PDGFB (Platelet-derived growth factor subunit B): listed by NicheNet v1; predicted
PRNP (Alternative prion protein): listed by ConnectomeDB2025; inferred from the human pair; PMID 15695515
PTN (Pleiotrophin): listed by ConnectomeDB2025; PMID 26408254
SERPINC1 (Antithrombin-III): listed by ConnectomeDB2025; inferred from the human pair; PMID 15695515
SOST (Sclerostin): listed by NicheNet v1; predicted
TNF (Tumor necrosis factor): listed by NicheNet v1; predicted
TNFRSF11B (Tumor necrosis factor receptor superfamily member 11B): listed by Cellinker (via LIANA)

Receptor: NRP1
Protein name: Neuropilin-1